ModelSEED biochemistry: reactions without an EC number (Primary Database) (part 29 of 108)

21104 reactions.

2 H2O + Mannosyl5-N-acetyl-glucosamine2-R <=> 2 alpha-D-Mannose + 2-N-linked-Glycan
  unnamed reaction, rxn43478; MetaCyc 3.2.1.114-RXN
O2 + Nicotine + Reduced flavin <=> 2 H2O + H+ + Flavin + (S)-1-(methylene-11C)-2-(3-pyridinyl)pyrrolidinium
  unnamed reaction, rxn43479; MetaCyc RXN66-61
14 NADPH + Acetyl-CoA + 23 H+ + 10 Malonyl-CoA <=> 9 H2O + 14 NADP + 11 CoA + 10 CO2 + Docosahexaenoic acid
  unnamed reaction, rxn43482; MetaCyc RXN-16017
H2O + ETR-Quinones + Protein-L-methionine <=> ETR-Quinols + Protein-L-methionine-S-S-oxides
  unnamed reaction, rxn43483; MetaCyc RXN-17652
3 NADP + Chlorophyll a <=> 3 NADPH + 4 H+ + GG-chl a
  unnamed reaction, rxn43484; MetaCyc RXN-17428
H+ + 3-Methylthiopropionate + MtsB-Proteins <=> 3-mercaptopropanoic acid
  unnamed reaction, rxn43485; MetaCyc RXN-8130; not balanced as written (MI:-:-1/C:-55/Co:-1/H:-83/N:-14/O:-9/R:-2)
4-Coumaroyl-CoA + Tribuloside <=> CoA + kaempferol 3-O-(3",6"-O-di-p-coumaroyl)-glucoside
  kaempferol 3-(6"-O-p-coumaroyl)-glucoside 3"-coumaroyltransferase, rxn43487; dG'0 0.2 +/- 0.6 kcal/mol (eQuilibrator); MetaCyc RXN-13952
ATP + 8-demethyl-8-(dimethylamino)riboflavin <=> ADP + H+ + 8-demethyl-8-(dimethylamino)riboflavin 5'-phosphate
  unnamed reaction, rxn43488; MetaCyc RXN-18510
8 NADPH + 12 H+ + 4 D-methylmalonyl-CoA + Arachidoyl-ACPs <=> 4 H2O + 8 NADP + 4 CoA + 4 CO2 + C32-mycocerosyl-MAS
  unnamed reaction, rxn43489; MetaCyc RXN-17185
3-sulfanylpentan-1-ol-[Cys] conjugate <=> Dehydroalanine + 3-sulfanylpentan-1-ol
  unnamed reaction, rxn43492; MetaCyc RXN-19553; Rhea 64776, 64777, 64778, 64779
Teichoic-P-Gro-Glc + 1-Phosphatidyl-2-O-D-Ala-Glycerol <=> D-Alanyl-alanyl-poly(glycerolphosphate) + L-1-PHOSPHATIDYL-GLYCEROL
  unnamed reaction, rxn43493; MetaCyc 6.3.2.16-RXN
3 O2 + 5 H+ + 3alpha,7alpha,12alpha-Trihydroxycoprostane + 6 Reduced-adrenal-ferredoxins <=> 4 H2O + 3alpha,7alpha,12alpha-Trihydroxy-5beta-cholestanate + 6 Oxidized-adrenal-ferredoxins
  unnamed reaction, rxn43495; MetaCyc RXN-13690
UDP-glucose + quercetin 4'-O-glucoside <=> UDP + H+ + quercetin 3,4'-O-diglucoside
  quercetin-3-O-glucosyltransferase, rxn43496; dG'0 -18.3 +/- 0.5 kcal/mol (eQuilibrator); MetaCyc RXN-13765
O2 + Donor-H2 + dTDP-2,3,6-trideoxy-3-C-methyl-4-O-methyl-3-nitroso-beta-L-arabino-hexopyranose <=> H2O + Acceptor + dTDP-beta-L-evernitrose
  unnamed reaction, rxn43498; MetaCyc RXN-15231; not balanced as written (CPDFORMERROR)
2-propenyl-thiohydroximate-O-sulfate => Sulfate + Allyl isothiocyanate
  unnamed reaction, rxn43499; MetaCyc RXN-18220; Rhea 69272, 69273, 69274, 69275
8 H+ + 9 Malonyl-CoA + ACP <=> 9 CoA + 9 CO2 + CPD-18209
  unnamed reaction, rxn43501; MetaCyc RXN-16882; not balanced as written (CI:1)
H2O2 + Ubiquinols <=> 2 H2O + Ubiquinones
  unnamed reaction, rxn43503; MetaCyc RXN-19778
Fatty-Acids + Acyl-PO4-FAKB <=> Acyl-Phosphates + Fatty-Acid-FAKB
  unnamed reaction, rxn43504; MetaCyc RXN-19810; not balanced as written (CPDFORMERROR)
H2O + CO2 => Formate + CTP + H+
  unnamed reaction, rxn43505; MetaCyc RXN0-723; not balanced as written (MI:C:-9/H:-12/N:-3/O:-13/P:-3|CI:4)
UDP-glucose + Hydroxy-fatty-acids <=> UDP + H+ + Beta-D-Glucosyloxy-FAs
  unnamed reaction, rxn43507; MetaCyc RXN-13885; not balanced as written (CPDFORMERROR)
4-Coumaroyl-CoA + glucosyl 3-quercetin => CoA + quercetin 3-O-(4"-O-p-coumaroyl)-glucoside
  unnamed reaction, rxn43509; dG'0 0.2 +/- 0.6 kcal/mol (eQuilibrator); MetaCyc RXN-13983
Hydroxylamine => GSH + GSNHOH
  unnamed reaction, rxn43511; MetaCyc RXN-17886; not balanced as written (MI:C:-20/H:-30/N:-6/O:-12/S:-2|CI:2)
O2 + Reduced flavin + 12-oxojasmonoyl-L-amino-acids <=> H2O + 2 H+ + Flavin + 12-carboxyjasmonoyl-L-amino-acids
  unnamed reaction, rxn43514; MetaCyc RXN-18492
H2O + CPD-19474 <=> L-Glutamate + CPD-19475
  unnamed reaction, rxn43515; MetaCyc RXN-18176
ATP + 2 H+ + 5-Phospho-DNA <=> PPi + A-5-prime-PP-5-prime-DNA
  unnamed reaction, rxn43517; MetaCyc RXN0-6556
D-Ribose <=> beta-D-Ribofuranose
  unnamed reaction, rxn43519; dG'0 -2.4 +/- 0.5 kcal/mol (eQuilibrator); MetaCyc RXN-14904
ATP + L-Methionine + ALA-tRNAs <=> PPi + AMP + H+ + Charged-MET-tRNAs
  unnamed reaction, rxn43522; MetaCyc METHIONINE--TRNA-LIGASE-RXN
Benzoyl-CoA + pyrrothine => CoA + benzoyl-pyrrothine
  unnamed reaction, rxn43523; MetaCyc RXN-16658, RXN-16662
O2 + Donor-H2 + 4'-hydroxyechinenone <=> H2O + Acceptor + 4',4'-dihydroxyechinenone
  unnamed reaction, rxn43524; MetaCyc RXN-18965; not balanced as written (CPDFORMERROR)
2 H2O + L-alanyl-(2S,3E)-amino-4-methoxy-but-3-enoyl-L-alanine <=> 2 L-Alanine + (2S,3E)-2-amino-4-methoxy-but-3-enoate
  unnamed reaction, rxn43525; MetaCyc RXN-18810
Succinyl-CoA + Glutarate <=> Succinate + Glutaryl-CoA
  unnamed reaction, rxn43527; dG'0 -0.2 +/- 0.4 kcal/mol (eQuilibrator); MetaCyc RXN-14724; Rhea 67900, 67901, 67902, 67903
CMP-N-acetylneuraminate + Ganglioside-GQ1c <=> CMP + H+ + Ganglioside-GP1c
  unnamed reaction, rxn43528; MetaCyc RXN-18297; Rhea 47592, 47593, 47594, 47595
NAD-P-OR-NOP + 4-hydroxy-2,2'-bipyrrole-5-methanol <=> H+ + NADH-P-OR-NOP + 4-hydroxy-2,2'-bipyrrole-5-carbaldehyde
  unnamed reaction, rxn43530; MetaCyc RXN-15785
S-Adenosyl-L-methionine + Gentamicin C1a <=> S-Adenosyl-homocysteine + H+ + Sagamicin
  unnamed reaction, rxn43531; MetaCyc RXN-14346
2 O2 + 2 Reduced flavin + 3,4,15-triacetoxyscirpenol <=> 2 H2O + 2 H+ + 2 Flavin + 7,8-dihydroxy-3,4,15-triacetoxyscirpenol
  unnamed reaction, rxn43534; MetaCyc RXN-17049
O2 + 9beta-Pimara-7,15-diene + Reduced flavin <=> H2O + H+ + Flavin + 9beta-Pimara-7,15-dien-19-ol
  (-)-9beta-pimara-7,15-diene monooxygenase, rxn43535; MetaCyc RXN-12880
NADPH + O2 + H+ + O4,O5--dimethylthujaplicatin => 2 H2O + NADP + Dihydroanhydropodorhizol
  yatein synthase, rxn43537; MetaCyc RXN-16343
NADH + H+ + DOC <=> NAD + 20-dihydro DOC
  unnamed reaction, rxn43538; dG'0 -6.4 +/- 0.3 kcal/mol (eQuilibrator); MetaCyc RXN-15607
UDP-glucose + 20(S)-ginsenoside Rg3 <=> UDP + H+ + ginsenoside Rd
  unnamed reaction, rxn43542; MetaCyc RXN-19704; Rhea 57984, 57985, 57986, 57987
FAD + 2-HYDROXYGLUTARIC_ACID <=> 2-Oxoglutarate + FADH2
  unnamed reaction, rxn43543; MetaCyc RXN-14103
N-Hydroxyl-tryptamine + Acceptor <=> 3-Indoleacetaldoxime + Donor-H2
  unnamed reaction, rxn43544; MetaCyc RXN-1406; not balanced as written (CPDFORMERROR)
H+ + O-Carbamoyl-L-serine => CO2 + NH3 + Dehydroalanine
  unnamed reaction, rxn43545; MetaCyc RXN-15580; Rhea 43004, 43005, 43006, 43007
O2 + 2 H+ + YC-17 + 2 Reduced-ferredoxins <=> H2O + Neomethymycin + 2 Oxidized-ferredoxins
  unnamed reaction, rxn43547; MetaCyc RXN-15101
Donor-H2 + 2-chloro-N-(2,6-diethylphenyl)-N-hydroxymethylacetamide <=> H2O + Acceptor + 2-chloro-N-(2,6-diethylphenyl)-N-methylacetamide
  unnamed reaction, rxn43549; MetaCyc RXN-17546; not balanced as written (CPDFORMERROR)
O2 + 2 H+ + Narbomycin + 2 Reduced-ferredoxins <=> H2O + Pikromycin + 2 Oxidized-ferredoxins
  unnamed reaction, rxn43550; MetaCyc RXN-15099
2 H2O + dGTP => 2 Phosphate + 2 H+ + dGMP
  unnamed reaction, rxn43551; dG'0 -13.3 +/- 1.6 kcal/mol (dGPredictor); MetaCyc RXN-14208; Rhea 64932, 64933, 64934, 64935
O2 + 5-Epiaristolochene + Reduced flavin <=> H2O + H+ + Flavin + 1-deoxy-capsidiol
  unnamed reaction, rxn43552; MetaCyc RXN-4802
1,2-Diacyl-3-O-(alpha-D-glucopyranosyl)-sn-glycerol + CPD-19330 <=> H+ + Bactoprenyl diphosphate + Type-IV-LTA
  unnamed reaction, rxn43553; MetaCyc RXN-18049, RXN-18055
DMAPP + ardeemin FQ => PPi + ardeemin
  unnamed reaction, rxn43555; MetaCyc RXN-15763
H2O + (E)-geranyl phosphate => Phosphate + Geraniol
  unnamed reaction, rxn43556; dG'0 -3.6 +/- 0.3 kcal/mol (eQuilibrator); MetaCyc RXN-17102; Rhea 68020, 68021, 68022, 68023
ergothioneine (thione form) <=> Ergothioneine
  unnamed reaction, rxn43557; dG'0 0.0 +/- 0.0 kcal/mol (eQuilibrator); MetaCyc RXN-15804
UDP-glucose + 19-O-beta-D-glucopyranosyl steviol <=> UDP + 1-o-[(5
  steviolmonoside 19-O-UDP glucosyltransferase, rxn43558; MetaCyc RXN-13512; Rhea 61736, 61737, 61738, 61739
H2O + H+ + 6-hydroxy-N-methylmyosmine => 6-Hydroxypseudooxynicotine
  unnamed reaction, rxn43559; MetaCyc RXN-16527; Rhea 46996, 46997, 46998, 46999
H+ + Sulfite + L-Cysteine => 2 GSH + L-Selenocysteine
  unnamed reaction, rxn43561; MetaCyc RXN-19629; not balanced as written (MI:C:-20/H:-29/N:-6/O:-12/S:-2|CI:3)
O2 + Reduced flavin + 4-(5,5-dimethylcyclohex-1-en-1-yl)cyclohex-1-ene-1-carbaldehyde <=> H2O + 2 H+ + Flavin + 4-(5,5-dimethylcyclohex-1-en-1-yl)-cyclohex-1-ene-1-carboxylic acid
  unnamed reaction, rxn43563; MetaCyc RXN-12605
H2O + L-methionyl-L-alanyl-Protein <=> L-Methionine + N-terminal-L-alanine
  unnamed reaction, rxn43566; MetaCyc RXN-17873
UDP-glucose + 3,3',4',5,7,8-Hexahydroxyflavone => UDP + 2 H+ + gossypetin 7-O-glucopyranoside
  unnamed reaction, rxn43570; MetaCyc RXN-15523
H+ + (4E,9R,11R)-9,11-dihydroxy-29-(4-hydroxyphenyl)-2,4-dimethyl-3-oxononacos-4-enoate => CO2 + (4E,9R,11R)-9,11-dihydroxy-29-(4-hydroxyphenyl)-4-methylnonacos-4-en-3-one
  unnamed reaction, rxn43571; MetaCyc RXN-17264
O2 + 2 H+ + 2 Reduced-ferredoxins + 2-hydroxyspirilloxanthin <=> H2O + 2 Oxidized-ferredoxins + 2,2-dihydroxyspirilloxanthin
  unnamed reaction, rxn43574; MetaCyc RXN-15627
ATP + Fatty-Acids <=> ADP + H+ + Acyl-Phosphates
  unnamed reaction, rxn43575; MetaCyc RXN-19807
Rhamnogalacturonans-I <=> Galactose + D-Galacturonate + L-Rhamnose + L-Arabinofuranose
  unnamed reaction, rxn43579; MetaCyc RXN-19759; not balanced as written (MI:C:-1/H:9/O:2/R:-2|CI:1)
Carbamoylphosphate + L-2,3-Diaminopropionate <=> Phosphate + Albizziin
  unnamed reaction, rxn43583; MetaCyc RXN-16917
H2O + (R)-2-hydroxy-but3-enyl-glucosinolate <=> D-Glucose + H+ + (E,3R)-2-(3-hydroxybutenyl)-thiohydroximate-O-sulfate
  unnamed reaction, rxn43584; MetaCyc RXN-18218; Rhea 69256, 69257, 69258, 69259
O2 + omega-methylsulfinylalkylglucosinolate <=> H+ + methanesulfonate + alkenyl-glucosinolate
  unnamed reaction, rxn43585; MetaCyc RXN-18180
O2 + 2 H+ + 2 Reduced-ferredoxins + Palmitoyl-lipid <=> 2 H2O + 2 Oxidized-ferredoxins + Lipid-3E-hexadecenoate
  unnamed reaction, rxn43586; MetaCyc RXN-16053
O2 + 2 H+ + 2 Reduced-ferredoxins + Palmitoyl-lipid <=> 2 H2O + 2 Oxidized-ferredoxins + CPD-17294
  unnamed reaction, rxn43587; MetaCyc RXN-16048
2 O2 + Nicotine + 2 Reduced flavin <=> 2 H2O + Formate + 3 H+ + Nornicotine + 2 Flavin
  unnamed reaction, rxn43589; MetaCyc RXN-8248
H+ + Dihydrolipoate + ribose-1-arsenate => D-Ribose + Arsenite + (R)-Lipoic acid
  unnamed reaction, rxn43590; MetaCyc RXN-7002
H+ + 3-[(2-aminophenyl)amino]-2-oxopropanoate => H2O + 3,4-dihydroquinoxaline-2-carboxylate
  unnamed reaction, rxn43592; MetaCyc RXN-17153
O2 + ent-Cassa-12,15-diene + Reduced flavin <=> H2O + H+ + Flavin + 3alpha-hydroxy-ent-cassa-12,15-diene
  ent-cassa-12,15-diene hydroxylase, rxn43595; MetaCyc RXN-15444
CPD-19724 <=> Dihydroflavonols
  unnamed reaction, rxn43598; MetaCyc RXN-18351
H2O + 2-[(2'-methylsulfanyl)propyl]maleate <=> 3-(3'-Methylthio)propylmalate
  unnamed reaction, rxn43599; dG'0 0.2 +/- 0.5 kcal/mol (eQuilibrator); MetaCyc RXN-18185; Rhea 50660, 50661, 50662, 50663
O2 + GSH + Reduced flavin + CPD-19472 <=> 2 H2O + H+ + Flavin + CPD-19474
  unnamed reaction, rxn43602; MetaCyc RXN-18171
UDPglucuronate + 3,8-dihydroxy-urolithin => UDP + H+ + urolithin A 8-O-glucuronide
  unnamed reaction, rxn43603; dG'0 -17.3 +/- 0.5 kcal/mol (eQuilibrator); MetaCyc RXN-19228
H2O + 2-amino-4-[(1-carboxy-2-{[cyano(1H-indol-3-yl)methyl]sulfanyl}ethyl)carbamoyl]butanoic acid <=> Glycine + 2-amino-3-{[cyano(1H-indol-3-yl)methyl]sulfanyl}propanoic acid
  unnamed reaction, rxn43604; dG'0 -2.4 +/- 0.6 kcal/mol (eQuilibrator); MetaCyc RXN-11665
acetyl-andilesin A => Acetate + H+ + andilesin B
  unnamed reaction, rxn43605; MetaCyc RXN-16091
O2 + L-Phenylalanine + FORMYL-THF-GLU-N <=> L-Tyrosine + CPD-14931
  unnamed reaction, rxn43606; MetaCyc RXN-13907
H2O + Dopaxanthin => O2 + L-Ascorbate + H+ + Portulacaxanthin II
  unnamed reaction, rxn43607; MetaCyc RXN-8488; not balanced as written (MI:C:-6/H:-6/O:-6)
Corynantheal + Acceptor <=> Cinchoninone + Donor-H2
  unnamed reaction, rxn43608; MetaCyc RXN-9218; not balanced as written (CPDFORMERROR)
NADPH + H+ + Glycolaldehyde <=> NADP + 1,2-Ethanediol
  unnamed reaction, rxn43611; dG'0 -7.7 +/- 0.5 kcal/mol (eQuilibrator); MetaCyc RXN-14023
H2O + Exoaminopeptidase-Substrates <=> H+ + Amino-Acids-20 + Peptides-holder
  unnamed reaction, rxn43614; MetaCyc RXN0-5051
NADPH + O2 + (1R,4S)-1-Hydroxy-2-oxolimonene => H2O + NADP + (3S)-3-Isopropenyl-6-oxoheptanoate
  unnamed reaction, rxn43615; MetaCyc RXN-15254; Rhea 55008, 55009, 55010, 55011
(3R)-hydroxy-undecanoyl-CoA <=> H2O + (3E)-undec-2-enoyl-CoA
  unnamed reaction, rxn43616; dG'0 0.6 +/- 0.4 kcal/mol (eQuilibrator); MetaCyc RXN-14778
O2 + 2 H+ + 2 FERROCYTOCHROME-B5 + Oleoyl-groups <=> 2 H2O + 2 FERRICYTOCHROME-B5 + Linoleoyl-groups
  unnamed reaction, rxn43617; MetaCyc RXN-9669
O2 + 2,4-Dibromophenol + 2 Reduced-ferredoxins + 3,5-dibromobenzene-1,2-diol <=> 2 H2O + 2 Oxidized-ferredoxins + 2,6'OH-BDE80
  unnamed reaction, rxn43618; MetaCyc RXN-19120
O2 + Caryophyllin + Reduced flavin <=> H2O + H+ + Flavin + 3beta,16beta-dihydroxyolean-12-en-28-oic acid
  unnamed reaction, rxn43620; MetaCyc RXN-18883
Hydroperoxy-icosatetraenoates <=> Hydroxy-epoxy-icosatrienoates
  unnamed reaction, rxn43622; MetaCyc RXN-14947; not balanced as written (CPDFORMERROR)
O2 + H+ + 4-hydroxytetracenomycin A2 => H2O + tetracenomycin A2 epoxyquinone
  unnamed reaction, rxn43623; MetaCyc RXN-18105
3R-hydroxy-(11Z)-eicos-11-enoyl-CoA <=> H2O + (2E,11Z)-icosa-2,11-dienoyl-CoA
  unnamed reaction, rxn43625; dG'0 0.6 +/- 0.4 kcal/mol (eQuilibrator); MetaCyc RXN-14485; Rhea 39247, 39248, 39249, 39250
CoA + triketide pyrone => 3,5-dioxodecanoyl-CoA
  unnamed reaction, rxn43626; MetaCyc RXN-13664
NADH + H+ + D-Ribulose5-phosphate => H2O + NAD + 1-deoxy-D-xylulose5-phosphate
  unnamed reaction, rxn43627; dG'0 -16.0 +/- 0.4 kcal/mol (eQuilibrator); MetaCyc RXN0-7141
NADP + L-Cysteine-Desulfurases + Long-Chain-Aldehydes <=> NADPH + H+ + LuxE-long-chain-fatty-acyl-L-cysteine
  unnamed reaction, rxn43628; MetaCyc RXN-17107
NADPH + O2 + H+ + lyngbyatoxin A => H2O + NADP + lyngbyatoxin C
  unnamed reaction, rxn43631; MetaCyc RXN-17006
H2O + Acceptor + quinolin-7-ol <=> Donor-H2 + 7-hydroxyquinolin-2(1H)-one
  unnamed reaction, rxn43632; MetaCyc RXN-14153; not balanced as written (CPDFORMERROR)
O2 + Quercetin + Reduced flavin <=> H2O + 3 H+ + Quercetagetin + Flavin
  flavonol 6-monooxygenase, rxn43633; MetaCyc RXN-13898
S-Adenosyl-L-methionine + Kaempferide <=> S-Adenosyl-homocysteine + H+ + 3,4'-dimethylkaempferol
  unnamed reaction, rxn43635; MetaCyc RXN-13937
NADPH + O2 + H+ + N-methyl-N-[(2S)-1-phenylpropan-2-yl]hydroxylamine => 2 H2O + NADP + (Z)-methyl(oxido)(1-phenylpropan-2-ylidene)azanium
  unnamed reaction, rxn43636; MetaCyc RXN-19394
H2O + NAD + Tubulin-acetyl-L-lysine <=> Nicotinamide + BCCP-monomers + O-Acetyl-ADP-ribose
  unnamed reaction, rxn43637; MetaCyc RXN-15025, RXN66-675
2 H2O + DNA-deoxycytidine-thymidine-dimer <=> 2 DNA-containing-a-Apyrimidinic-Sites + 5-amino-4a-methyl-1,2,3,4,4a,4b,7,8,8a,8b-decahydro-1,3,6,8-tetraazabiphenylene-2,4,7-trione
  unnamed reaction, rxn43638; MetaCyc RXN-19027
NADP + O2 + 2-Oxoglutarate + Gibberellin A36 => NADPH + 2 CO2 + Succinate + Gibberellin A4
  unnamed reaction, rxn43642; MetaCyc RXN-7591
H2O + S-benzyl-L-cysteine <=> NH3 + Pyruvate + (mercaptomethyl)benzene
  unnamed reaction, rxn43643; dG'0 -0.1 +/- 0.7 kcal/mol (eQuilibrator); MetaCyc RXN-19560; Rhea 64756, 64757, 64758, 64759
H2O + NAD + O2 + CoA + (3R)-hydroxy-nonanoyl-CoA => NADH + Acetyl-CoA + H2O2 + H+ + 3-hydroxy-heptanoyl-CoA
  unnamed reaction, rxn43644; MetaCyc RXN-14780
O2 + Reduced flavin + verdoheme <=> H2O + H+ + Flavin + ferric biliverdine-IX alpha
  unnamed reaction, rxn43645; MetaCyc RXN-18343
H2O + pheophytin b <=> H+ + Phytol + pheide b
  unnamed reaction, rxn43646; dG'0 3.5 +/- 2.1 kcal/mol (dGPredictor); MetaCyc RXN-12686
O2 + Reduced flavin + 4,4-dimethyl-14alpha-hydroxymethyl-5alpha-cholesta-8-en-3beta-ol <=> 2 H2O + H+ + Flavin + 4,4-dimethyl-14alpha-formyl-5alpha-cholesta-8-en-3beta-ol
  4,4-dimethyl-14alpha-hydroxymethyl-5alpha-cholesta-8-en-3beta-ol 14-dehydrogenase, rxn43647; MetaCyc RXN66-12
H2O + 3-sulfanylhexan-1-ol-[CysGly] conjugate <=> Glycine + 3-sulfanylhexan-1-ol-[Cys] conjugate
  unnamed reaction, rxn43648; dG'0 -2.4 +/- 0.6 kcal/mol (eQuilibrator); MetaCyc RXN-19567
Reduced-Flavoproteins + 2 cob(II)yrinate a,c-diamide-[corrinoid adenosyltranferase] <=> 3 H+ + Oxidized-Flavoproteins + 2 cob(I)yrinate a,c-diamide-[corrinoid adenosyltranferase]
  unnamed reaction, rxn43649; MetaCyc R343-RXN
O2 + Reduced flavin + 3,15-acetyl-deoxynivalenol <=> H2O + H+ + Flavin + 3,15-diacetyl-nivalenol
  3,15-acetyldeoxynivalenol 4-hydroxylase, rxn43651; MetaCyc RXN-17051
H2O + 1,3,7-trimethyl-5-hydroxyisourate => H+ + 3,6,8-trimethyl-2-oxo-4-hydroxy-4-carboxy-5-ureidoimidazoline
  1,3,7-trimethyl-5-hydroxyisourate hydrolase, rxn43653; MetaCyc RXN-15455
Acetyl-CoA + 3-APPn <=> CoA + H+ + (2-acetamidopropyl)phosphonate
  unnamed reaction, rxn43654; dG'0 -5.7 +/- 0.5 kcal/mol (eQuilibrator); MetaCyc RXN-17963
ATP + L-Tyrosine + ACP <=> PPi + AMP + Tyr-S-NovH
  unnamed reaction, rxn43656; MetaCyc RXN-14666; not balanced as written (MI:C:3/H:4/N:1/O:1/R:1|CI:2)
NADPH + H+ + Dehydrogriseofulvin <=> NADP + Griseofulvin
  unnamed reaction, rxn43658; dG'0 1.3 +/- 0.7 kcal/mol (eQuilibrator); MetaCyc RXN-16539
O2 + 2 H+ + Linoleoyl-CoA + 2 FERROCYTOCHROME-B5 <=> 2 H2O + gamma-Linolenoyl-CoA + 2 FERRICYTOCHROME-B5
  unnamed reaction, rxn43659; MetaCyc 1.14.19.3-RXN
ATP + L-Tyrosine + CPD-17135 <=> PPi + AMP + ACP + preDMB A
  unnamed reaction, rxn43660; MetaCyc RXN-15895; not balanced as written (CI:-1)
16 NADPH + 24 H+ + 8 Malonyl-CoA + 4-Hydroxybenzoyl-pks15 <=> 8 H2O + 16 NADP + 8 CoA + 8 CO2 + 4-hydroxyphenylheptadecanoyl-PKS15
  unnamed reaction, rxn43661; MetaCyc RXN-17211
NADH + O2 + H+ + Fluorene => NAD
  unnamed reaction, rxn43662; MetaCyc RXN-2482; not balanced as written (MI:C:-13/H:-12/O:-2)
beta-Ocimene + Acceptor + hemigossypolone <=> HH4 + Donor-H2
  unnamed reaction, rxn43664; MetaCyc RXN-9180; not balanced as written (CPDFORMERROR)
2 ATP + 5 H+ + 2 Protein-Histidines + Reduced-Flavoproteins + 2 CPD-20918 <=> 2 Triphosphate + 4 RH + Oxidized-Flavoproteins + 2 Holo-Base-off-His-on-Enzymes
  unnamed reaction, rxn43665; MetaCyc RXN-19368
Threonyl-PmsG + S-salicyl-PmsE <=> H+ + ACP + Salicyl-threonyl-PmsG
  unnamed reaction, rxn43667; MetaCyc RXN-19436; not balanced as written (MI:C:-3/H:-4/N:-1/O:-1/R:-1|CI:-2)
H+ + Acceptor + rot-2'-enonate <=> Rotenone + Donor-H2
  unnamed reaction, rxn43668; MetaCyc RXN-9061; not balanced as written (CPDFORMERROR)
3-phosphoadenylylsulfate + 1-Alkyl-2-acyl-3D-galactosyl-sn-glycerol <=> Adenosine 3-5-bisphosphate + H+ + Seminolipids
  unnamed reaction, rxn43669; MetaCyc RXN-17203; Rhea 41744, 41745, 41746, 41747
O2 + deoxycohumulone + Donor-H2 <=> H2O + Acceptor + cohumulone
  unnamed reaction, rxn43670; MetaCyc RXN-7809; not balanced as written (CPDFORMERROR)
S-Adenosyl-L-methionine + L-leucyl-demethylarginomycin => S-Adenosyl-homocysteine + H+ + L-leucyl-arginomycin
  unnamed reaction, rxn43671; MetaCyc RXN-15933
H2O + N-Butyryl-L-homoserine lactone <=> Butyrate + L-Homoserine lactone
  Acyl-homoserine-lactone acylase, rxn43672; MetaCyc RXN-10043
H2O + 2-Hydroxy-6-oxo-6-(2-hydroxyphenyl)-hexa-2,4-dienoate => H+ + SALC + (2Z)-2-hydroxypenta-2,4-dienoate
  unnamed reaction, rxn43673; dG'0 -12.2 +/- 0.6 kcal/mol (eQuilibrator); MetaCyc R608-RXN
H2O + 12-EPOXYPROPANE <=> 1,2-Propanediol
  unnamed reaction, rxn43674; MetaCyc RXN-17617
O2 + beta-Carotene + Donor-H2 <=> H2O + Acceptor + 4-hydroxy-beta,beta-carotene
  unnamed reaction, rxn43675; MetaCyc RXN-16413; not balanced as written (CPDFORMERROR)
O2 + 2 H+ + 1-18:1-2-16:0-digalactosyldiacylglycerol + 2 Reduced-ferredoxins <=> 2 H2O + 1-18:2-2-16:0-digalactosyldiacylglycerol + 2 Oxidized-ferredoxins
  unnamed reaction, rxn43676; MetaCyc RXN-8363
O2 + 19-Hydroxytestosterone + Reduced flavin <=> 2 H2O + H+ + Flavin + 19-Oxotestosterone
  unnamed reaction, rxn43678; MetaCyc RXN66-348
O2 + 2-Oxoglutarate + 5-hydroxy-leucine => CO2 + Succinate + 2-amino-5,5-dihydroxy-4-methyl-pentanoic acid
  unnamed reaction, rxn43679; MetaCyc RXN-16489
H2O + S-2-Haloacids <=> H+ + Halide + S-2-Hydroxyacids1
  unnamed reaction, rxn43682; MetaCyc 3.8.1.11-RXN; not balanced as written (CI:1)
artemisinate <=> Artemisinin
  unnamed reaction, rxn43683; MetaCyc RXN-15517; not balanced as written (MI:H:1/O:3|CI:1)
H+ + 2-Phospho-D-glycerate + PTSH-PHOSPHORYLATED <=> DPG + Protein-Histidines
  unnamed reaction, rxn43686; MetaCyc RXN-15510
Inulin <=> D-fructofuranosyl-26-D-glucopyranosides
  unnamed reaction, rxn43687; MetaCyc 2.4.1.243-RXN; not balanced as written (MI:C:6/H:10/O:5)
1-Guanidino-1-deoxy-scyllo-inositol + Acceptor <=> 1D-1-Guanidino-1-deoxy-3-dehydro-scyllo-inositol + Donor-H2
  1-guanidino-1-deoxy-scyllo-inositol dehydrogenase, rxn43688; MetaCyc RXN-11097; not balanced as written (CPDFORMERROR)
ATP + L-Proline + ACP <=> PPi + AMP + PltL-L-proline
  unnamed reaction, rxn43689; MetaCyc RXN-19065; not balanced as written (MI:C:3/H:4/N:1/O:1/R:1|CI:2)
ATP + CoA + Isobutyrate <=> PPi + AMP + Isobutyryl-CoA
  unnamed reaction, rxn43693; dG'0 -2.8 +/- 0.4 kcal/mol (eQuilibrator); MetaCyc RXN-18447; Rhea 46176, 46177, 46178, 46179
2 NADH + 2 O2 + 2 H+ + 3,3'-dihydroxy-4,4'-diketo-beta,beta-carotene => 2 H2O + 2 NAD + 2,2'-dihydroxyastaxanthin
  astaxanthin hydroxylase, rxn43694; MetaCyc RXN-16438
O2 + 2-Oxoglutarate + 4'-methoxydehydrocyclopeptin => CO2 + Succinate + (-)-4'-methoxycyclopenin
  unnamed reaction, rxn43696; MetaCyc RXN-16981
2 S-Adenosyl-L-methionine + 2 Reduced-2Fe-2S-Ferredoxins + 2 Sulfurated-Sulfur-Acceptors + a-2-oxoglutarate-dehydrogenase-E2-protei <=> 2 L-Methionine + 2 H+ + 2 5'-Deoxyadenosine + 2 Oxidized-2Fe-2S-Ferredoxins + Oxo-glutarate-dehydrogenase-lipoyl + 2 Unsulfurated-Sulfur-Acceptors
  unnamed reaction, rxn43697; MetaCyc RXN-14959; not balanced as written (CI:2)
Lipoyl-ACP + Gcv-H <=> H+ + ACP + PROTEIN-LIPOYLLYSINE
  unnamed reaction, rxn43698; MetaCyc RXN0-1138; not balanced as written (MI:C:11/H:21/N:2/O:7/P:1|CI:-2)
NADH + O2 + H+ + N-glutamylanilide => NAD + N-glutamylanilide diol
  unnamed reaction, rxn43699; MetaCyc RXN-15249
H2O + GlcA-n-3-O-sulfoGlcNS <=> Short-Heparan-Fragments
  unnamed reaction, rxn43701; MetaCyc RXN-11553; not balanced as written (MI:C:2)
NADP + Bacterio-chlorophyll b <=> NADPH + 2 H+ + tetrahydrogeranylgeranyl bacteriochlorophyllide b
  unnamed reaction, rxn43703; MetaCyc RXN-17482
Xyloglucan <=> D-Glucose + beta D-Galactose + L-Fucose + alpha-D-Xylose
  unnamed reaction, rxn43704; MetaCyc RXN-14885; not balanced as written (MI:C:-16/H:-15/O:-11/R:-5)
NAD + H+ + 11Z-icos-11-enoyl-ACPs <=> NADH + 2E-11Z-icosa-2-11-dienoyl-ACPs
  unnamed reaction, rxn43706; MetaCyc RXN-16632; not balanced as written (CI:-2)
O2 + Donor-H2 + 7,8-dihydro-neoxanthin <=> H2O + Acceptor + 8-hydroxy-trans-neoxanthin
  unnamed reaction, rxn43707; MetaCyc RXN-19204; not balanced as written (CPDFORMERROR)
GSH + 2,3,6-Trichlorohydroquinone <=> Cl- + 2,6-dichloro-3-(glutathion-S-yl)-hydroquinone
  unnamed reaction, rxn43710; MetaCyc RXN-18407
Glycerone-phosphate + 7-methyl-3-oxooctanoyl-ACP <=> ACP + 2-oxo-3-(phosphooxy)propyl 7-methyl-3-oxooctanoate
  unnamed reaction, rxn43711; MetaCyc RXN-18639; not balanced as written (MI:C:-3/H:-4/N:-1/O:-1/R:-1|CI:-2)
NAD + 3-(2'-Methylthio)ethylmalate <=> NADH + H+ + 2-[2-(methylsulfanyl)ethyl]-3-oxobutanedioate
  unnamed reaction, rxn43712; dG'0 6.4 +/- 0.3 kcal/mol (eQuilibrator); MetaCyc RXN-2204
34-DHB-AsbD-Proteins + N-citryl-spermidine <=> H+ + 3,4-dihydroxybenzoate-spermidine-citrate + Holo-Aryl-Carrier-Proteins
  unnamed reaction, rxn43713; MetaCyc RXN-10677
a trans-delta20-39-oxo-40-methyl-C60:1-[acp] <=> a trans-keto-C61-meroacyl-[acp]
  trans-delta20-39-hydroxy-40-methyl-C60:1-[acp] reductase, rxn43716; MetaCyc RXN1G-3667
O2 + Reduced flavin + 30-hydroxy-beta-amyrin <=> H2O + H+ + Flavin + 11alpha,30-dihydroxy-beta-amyrin
  unnamed reaction, rxn43717; MetaCyc RXN-12683
NH3 + tRNA-PreQ0 <=> tRNA-archaeosine
  unnamed reaction, rxn43718; MetaCyc RXN-19021
O2 + FMNH2 + 5-Deoxodihydrokalafungin => H2O + FMN + Dihydrokalafungin dihydroquinone form
  unnamed reaction, rxn43719; MetaCyc RXN-18114
UDP-glucose + 2,5,7-trihydroxyflavanone => UDP + H+ + 1-phenyl-3-(3-C-glucosyl-2,4,6-trihydroxyphenyl)propane-1,3-dione
  unnamed reaction, rxn43720; MetaCyc RXN-18781
H2O + 4-methyl-4-sulfanylpentan-2-ol-[Cys] conjugate <=> NH3 + Pyruvate + 4-methyl-4-sulfanylpentan-2-ol
  unnamed reaction, rxn43722; dG'0 -0.1 +/- 0.7 kcal/mol (eQuilibrator); MetaCyc RXN-19556
S + Sulfur-binding-protein <=> Sulfurylated-sulfur-binding-protein
  unnamed reaction, rxn43723; MetaCyc RXN-8210; not balanced as written (CPDFORMERROR)
2 H+ + 2 e- + caldariellaquinone <=> Caldariellaquinol
  unnamed reaction, rxn43724; MetaCyc RXN-14451; not balanced as written (MI:R:-2|CI:-2)
O2 + Donor-H2 + 4,4'-diapolycopene-4-al <=> H2O + Acceptor + 4'-hydroxy-4,4'-diapolycopen-4-al
  unnamed reaction, rxn43725; MetaCyc RXN-18990; not balanced as written (CPDFORMERROR)
Myosin light chain + N-ACETYL-D-GLUCOSAMINE-16-BIS-P <=> [Pyruvate kinase] phosphate + N-Acetyl-alpha-D-glucosamine 1-phosphate
  unnamed reaction, rxn43728; MetaCyc RXN-16426; not balanced as written (MI:C:3/H:6/N:1/O:1/R:1|CI:3)
H2O + RS 61443 => Mycophenolate + 2-(morpholin-4-yl)ethan-1-ol
  mycophenolate mofetil esterase, rxn43730; MetaCyc RXN-13606
4-amino-2-(methanethioyl)-5-oxo-3-sulfanylpyrrolidine-2-carboxylate => CO2 + (5E)-3-amino-4-sulfanyl-5-(sulfanylmethylidene)pyrrolidin-2-one
  unnamed reaction, rxn43731; MetaCyc RXN-16873
ATP + L-Valine + N-3-(R,R)-epoxysuccinamoyl-(S)-2,3-diaminopropanoate <=> ADP + Phosphate + H+ + CB-25-I
  unnamed reaction, rxn43732; MetaCyc RXN-16991
CTP + 2-mono-C18:1 <=> H+ + CDP + 1-Acyl-sn-glycerol 3-phosphate
  diacylglycerol kinase, rxn43737; MetaCyc RXN-15091
2-Oxoglutarate + (2S,3R)-4-(2-aminophenyl)-2-amino-3-hydroxy-4-oxobutanoate <=> L-Glutamate + (3R)-4-(2-aminophenyl)-3-hydroxy-2,4-dioxobutanoate
  unnamed reaction, rxn43739; dG'0 -1.6 +/- 0.5 kcal/mol (eQuilibrator); MetaCyc RXN-17142
O2 + 2 H+ + 1-(9Z,12Z-octadecadienoyl)-2-(9Z,12Z,15Z-octadecatrienoyl)-3-O-beta-D-galactosyl-sn-glycerol + 2 Reduced-ferredoxins <=> 2 H2O + 1,2-(9Z,12Z,15Z-octadecatrienoyl)-3-O-beta-D-galactosyl-sn-glycerol + 2 Oxidized-ferredoxins
  unnamed reaction, rxn43740; MetaCyc RXN-8368
1-O-Sinapoyl-beta-D-glucose + arabidopsis anthocyanin A5 <=> D-Glucose + arabidopsis anthocyanin A9
  unnamed reaction, rxn43743; dG'0 -0.1 +/- 0.6 kcal/mol (eQuilibrator); MetaCyc RXN-15332
O2 + 6-methoxy-3-methyl-2-all-trans-heptaprenyl-1,4-benzoquinol + Donor-H2 <=> H2O + Acceptor + 2-heptaprenyl-3-methyl-5-hydroxy-6-methoxy-1,4-benzoquinol
  unnamed reaction, rxn43744; MetaCyc RXN-9228; not balanced as written (CPDFORMERROR)
O2 + Daidzein + Reduced flavin <=> H2O + Flavin
  unnamed reaction, rxn43745; MetaCyc RXN-4501; not balanced as written (MI:C:-15/H:-10/O:-5)
Malonyl-acyl-carrierprotein- + a cis,cis-delta9,27-C46:2-[acp] <=> CO2 + ACP + a cis,cis-delta11,29-3-oxo-C48:2-[acp]
  cis,cis-delta11,29-3-oxo-C48:2-[acyl-carrier protein] synthase, rxn43746; MetaCyc RXN1G-818
S-Adenosyl-L-methionine + 2-(all-trans-nonaprenyl)benzene-1,4-diol <=> S-Adenosyl-homocysteine + H+ + 2-Methyl-6-solanyl-1,4-benzoquinol
  unnamed reaction, rxn43747; MetaCyc RXN-12944
O2 + Trihomomethionine + Reduced flavin <=> H2O + 2 H+ + Flavin + N-hydroxytrihomomethionine
  unnamed reaction, rxn43748; MetaCyc RXN-13021
2-Hydroxylamino-4,6-dinitrotoluene + Acceptor <=> 2-NO-4,6-dinitrotoluene + Donor-H2
  2-hydroxylamino-4,6-dinitrotoluene dehydrogenase, rxn43749; MetaCyc RXN-9742; not balanced as written (CPDFORMERROR)
O2 + (6Z,9Z,12Z,15Z,18Z)-Tetracosapentaenoyl-CoA => H2O2 + (2E,6Z,9Z,12Z,15Z,18Z)-Tetracosahexa-2,6,9,12,15,18-enoyl-CoA
  unnamed reaction, rxn43751; MetaCyc RXN-17113; Rhea 39135, 39136, 39137, 39138
2 GDP-mannose + CPD-20071 <=> 2 GDP + 2 H+ + alpha-D-Man-(1->2)-alpha-D-Man-(1->2)-[alpha-D-Man-(1->3)-alpha-D-Man-(1->3)-alpha-D-Man-(1->2)-alpha-D-Man-(1->2)]n-alpha-D-Man-(1->3)-alpha-D-Man-(1->3)-alpha-D-Man-(1->3)-alpha-D-GlcNAc-diphospho-ditrans,octacis-undecaprenol
  unnamed reaction, rxn43752; MetaCyc RXN-18776; not balanced as written (MI:H:1/O:1)
H2O + Triglyceride <=> 1,2-Diacyl-sn-glycerol + Fatty-Acids
  unnamed reaction, rxn43753; MetaCyc TRIACYLGLYCEROL-LIPASE-RXN
hn + Nonadjacent-pyrimidine-dimer-in-DNA <=> 2 DNA-pyrimidines
  unnamed reaction, rxn43754; MetaCyc RXN-19244; not balanced as written (CPDFORMERROR)
1,5-glucarolactone <=> 1,4-glucarolactone
  unnamed reaction, rxn43756; dG'0 1.6 +/- 0.2 kcal/mol (eQuilibrator); MetaCyc RXN-15905
O2 + 6-Deoxotyphasterol + Reduced flavin <=> H2O + H+ + Flavin + 6-Deoxocastasterone
  unnamed reaction, rxn43758; MetaCyc RXN-777
O2 + Reduced flavin + cholestanol <=> H2O + H+ + Flavin + (22alpha)-hydroxy-cholestanol
  unnamed reaction, rxn43760; MetaCyc RXN-7878
O2 + Reduced flavin + roquefortine D <=> 2 H2O + H+ + Flavin + roquefortine C
  cytochrome P450 dependent roquefortine D oxidoreductase, rxn43761; MetaCyc RXN-16128
ATP + L-Cysteine + ACP <=> PPi + AMP + CPD-12087
  unnamed reaction, rxn43762; MetaCyc RXN-19464; not balanced as written (MI:C:3/H:4/N:1/O:1/R:1|CI:2)
12(R)-HPETE <=> (5Z,9E,14Z)-(8R,11R,12R)-8-hydroxy-11,12-epoxyicosa-5,9,14-trienoate
  unnamed reaction, rxn43763; MetaCyc RXN-14952; Rhea 37939, 37940, 37941, 37942
NH3 + L-Homoserine + Acceptor <=> H+ + Canaline + Donor-H2
  unnamed reaction, rxn43765; MetaCyc RXN-25; not balanced as written (CPDFORMERROR)
Glucuronate + 5,7-dihydroxy-6-methoxy-2-phenylchromen-4-one => H2O + oroxylin A 7-O-beta-D-glucuronate
  oroxylin A 7-O-glucuronidase, rxn43766; dG'0 -14.1 +/- 0.5 kcal/mol (eQuilibrator); MetaCyc RXN-14111; Rhea 30475, 30476, 30477, 30478
3 H+ + 1-Pyrroline-5-carboxylate + 2 e- <=> L-Proline
  unnamed reaction, rxn43768; MetaCyc RXN0-7005; not balanced as written (MI:R:-2|CI:-2)
2 O2 + Trihomomethionine + 2 Reduced flavin <=> 3 H2O + CO2 + 2 H+ + 2 Flavin + 6-Methylthiohexanaldoxime
  unnamed reaction, rxn43769; MetaCyc RXNQT-4310
3-[(4R)-4-hydroxycyclohexa-1,5-dien-1-yl]-2-oxopropanoate <=> 3-[(1E,4R)-4-hydroxycyclohex-2-en-1-ylidene]-2-oxopropanoate
  unnamed reaction, rxn43772; dG'0 3.5 +/- 0.4 kcal/mol (eQuilibrator); MetaCyc RXN-16264; Rhea 33819, 33820, 33821, 33822
H2O + 4-oxo-4-sulfanylbutanoate => Succinate + H+ + H2S
  unnamed reaction, rxn43773; MetaCyc RXN-15369
S-Adenosyl-L-methionine + fusicocca-1,10(14)-diene-3,8beta,16-triol <=> S-Adenosyl-homocysteine + H+ + fusicocca-1,10(14)-diene-16-(hydroxymethyl)-3,8beta-diol
  unnamed reaction, rxn43774; MetaCyc RXN-15594
H2O + 2 (R)-3-Hydroxyacyl-[acyl-carrier protein] <=> H+ + 2 ACP + 3-3-HAAs
  unnamed reaction, rxn43776; MetaCyc RXN-11762; not balanced as written (MI:R:2|CI:-2)
NADPH + H+ + N-Ethylmaleimide <=> NADP + N-ethylsuccinimide
  unnamed reaction, rxn43780; MetaCyc RXN0-5101; Rhea 35523, 35524, 35525, 35526
NADPH + H+ + Ergosterol => NADP + ergosta-5,7-dienol
  unnamed reaction, rxn43781; dG'0 -15.5 +/- 0.4 kcal/mol (eQuilibrator); MetaCyc RXN-13884
H2O + H+ + 5-FC <=> NH3 + 5-FU
  unnamed reaction, rxn43783; dG'0 -6.1 +/- 0.7 kcal/mol (eQuilibrator); MetaCyc RXN-14129
3 DHB-Seryl-EntF <=> Enterobactin + 3 ACP
  unnamed reaction, rxn43784; MetaCyc ENTG-RXN; not balanced as written (MI:C:-9/H:-12/N:-3/O:-3/R:-3|CI:-6)
S-Adenosyl-L-methionine + 3-acetonyl-1,6,8-trihydroxy-2-naphthaldehyde <=> S-Adenosyl-homocysteine + H+ + fusarubinaldehyde
  unnamed reaction, rxn43785; MetaCyc RXN-16857
4,6-pyruvyl-alpha-D-galactosyl-(1->4)-beta-D-glucoronosyl-(1->3)-2-O-acetyl-alpha-D-galactosyl-(1->3)-alpha-L-fucosyl-(1->4)-2,3-di-O-acetyl-alpha-L-fucosyl-(1->3)-beta-D-glucosyl-diphosphoundecaprenol + core oligosaccharide-lipid A (E. coli K-12 core type) (no GlcNAc) <=> Bactoprenyl diphosphate + MLPS
  unnamed reaction, rxn43786; MetaCyc RXN0-5294; not balanced as written (MI:C:-2/H:-3/O:-1|CI:-1)
Hydroxylamine + 2 Cytochromes-C-Oxidized <=> 2 H+ + 2 Cytochromes-C-Reduced + Nitroxyl
  unnamed reaction, rxn43787; MetaCyc RXN-16318
RNA-with-3-prime-pp-5-prime-G-cap <=> H+ + GMP + Cyclic-Phosphate-Terminated-RNAs
  unnamed reaction, rxn43788; MetaCyc RXN-17934
H2O + phenolcarboxyphthiodiolenone-PpsAE-PKS <=> H+ + ACP + (4E)-9,11-dihydroxy-27-(4-hydroxyphenyl)-2,4-dimethyl-3-oxoheptacos-4-enoate
  unnamed reaction, rxn43789; MetaCyc RXN-17261; not balanced as written (MI:C:-3/H:-4/N:-1/O:-1/R:-1|CI:-2)
GSH + Methylated-methyl-acceptors <=> Demethylated-methyl-acceptors
  unnamed reaction, rxn43791; MetaCyc RXN-16203; not balanced as written (MI:C:-11/H:-19/N:-3/O:-6/S:-1|CI:1)
L-Amino-Acids + 2-keto-5-phospho-3-cis-pentenoate <=> 2-Oxo-carboxylates + 2-amino-5-phosphono-3-pentenoate
  2-keto-5-phosphono-3-cis-pentanoate aminotransferase, rxn43792; MetaCyc RXN-15547
H2O + Indoleacetate + Acceptor <=> 2-indolinone-3-acetate + Donor-H2
  unnamed reaction, rxn43794; MetaCyc RXN-3181; not balanced as written (CPDFORMERROR)
(2R,3aS,5aS,10S,14S,15R,18aS,18bR)-10-ethyl-14-hydroxy-15-methyl-2-{[(3R,4R,5R,6S)-3,4,5-trihydroxy-6-methyloxan-2-yl]oxy}-1H,2H,3H,3aH,5aH,8H,10H,11H,12H,13H,14H,15H,16H,18aH,18bH-indeno[5,4-e]oxacyclopentadecane-8,16-dione => (2R,3aS,5aR,5bS,9S,13S,14R,16aS,16bR)-9-ethyl-13-hydroxy-14-methyl-2-{[(3R,4R,5R,6S)-3,4,5-trihydroxy-6-methyloxan-2-yl]oxy}-1H,2H,3H,3aH,5aH,5bH,6H,7H,9H,10H,11H,12H,13H,14H,15H,16aH,16bH-as-indaceno[3,2-d]oxacyclododecane-7,15-dione
  spinosyn rhamnosyl tetracyclic macrolactone synthase, rxn43795; MetaCyc RXN-13630